Tartrazine
Caenorhabditis elegans, Comparative Toxicogenomics Database, MeSH D013645

Tartrazine results in increased expression of mRNA:
- dat-1, ddl-1, hsb-1, ins-10, ins-19, ins-7 (PMID 37254351)

Tartrazine results in decreased expression of mRNA:
- gcs-1, ins-11, pmk-1, sek-1 (PMID 37254351)

Effects on cell and tissue processes:
- Tartrazine affects detection of oxidative stress (PMID 37254351)
- [Tartrazine affects detection of oxidative stress] which results in increased abundance of Reactive Oxygen Species (PMID 37254351)
- [Tartrazine affects detection of oxidative stress] which results in increased abundance of Superoxides (PMID 37254351)
- Tartrazine affects determination of adult lifespan (PMID 37254351)
- Tartrazine results in increased larval locomotory behavior (PMID 37254351)
- Tartrazine affects pigment accumulation in tissues (PMID 37254351)
- [Tartrazine affects pigment accumulation in tissues] which results in increased abundance of Lipofuscin (PMID 37254351)
